STK17B: innate immunity interactions
Curated in InnateDB. Organism: Homo sapiens.

SMAD3 physically associates with STK17B promoter (physical association). chromatin immunoprecipitation assay, epithelial cell, connective tissue, PMID 23122956
TGFBR1 physically associates with STK17B (physical association). anti bait coimmunoprecipitation, epithelial cell, cervical cancer cell line, PMID 23122956